Possible Homo sapiens genes, matched automatically to the figure's text: EGFR, HBEGF, TGFA, EGF
Possible Mus musculus genes, matched automatically to the figure's text: Egfr, Hbegf, Tgfa, Egf

Caption: Signal Transduction Pathways controlled by the activation of epidermal growth factor receptors (EGFR). Three steps can be defined in the activation of EGFR-dependent intracellular signaling. First, the binding of a receptor specific ligand occurs in the extracellular portion of the EGFR or one of the EGFR-related receptors (ERBB2, ERBB3 or ERBB4). Second the formation of a functionally active EGFR-EGFR dimer or an EGFR-ERBB2, EGFR-ERBB3 or EGFR-ERBB4 dimer, causes the ATP-dependent phosphorylation of specific tyrosine residues in the EGFR intracellular domain. Third, this phosphorylation triggers a complex program of intracellular signals to the cytoplasm and then to the nucleus. The two major intracellular pathways activated by EGFR are the RAS-RAF-MEK-MAPK pathway, which controls gene transcription, cell-cycle progression from G1 to S phase, and cell proliferation, and the P13K-Akt pathway, which activates a cascade of anti-apoptotic and pro-survival signals. Legend: Akt: protein kinase B, HB-EGF: heparin binding epidermal growth factor, bFGF: basic fibroblast growth factor, MAPK: mitogen-activated protein kinase P, PI3K: phosphatidylinositol 3,4,5-kinase, TGF-α: transforming growth factor receptor alpha, VEGF: vascular endothelial growth factor, SOS: factor son of sevenless (Adapted from Ciardiello et al. []).
Paper: Epidermal Growth Factor Receptor in Pancreatic Cancer. Melissa Oliveira-Cunha, et al. Cancers (Basel). 2011 Jun;3(2):1513-1526. PMC3757375, F1
Pathway figure: Signal Transduction Pathways controlled by the activation of epidermal growth factor receptors (EGFR)
